Category: tnr4 tnf ngf
Organism: Homo sapiens
Source: HPMR, functional category of intercellular communication
Parent category: receptor

Members (4):
CD27, FAS, TNFRSF14, TNFRSF4